(2E,6E,10E)-geranylgeraniol + GTP = (2E,6E,10E)-geranylgeranyl phosphate + GDP + H(+)
Rhea reaction RHEA:63460

Left side:
- (2E,6E,10E)-geranylgeraniol [(E,E,E)-geranylgeraniol]: CHEBI:46762; formula C20H34O, charge 0; SMILES CC(C)=CCC/C(C)=C/CC/C(C)=C/CC/C(C)=C/CO
- GTP [GTP(4−)]: CHEBI:37565; formula C10H12N5O14P3, charge -4; SMILES Nc1nc2c(ncn2[C@@H]2O[C@H](COP(=O)([O-])OP(=O)([O-])OP(=O)([O-])[O-])[C@@H](O)[C@H]2O)c(=O)[nH]1
Right side:
- (2E,6E,10E)-geranylgeranyl phosphate [(2E,6E,10E)-geranylgeranyl phosphate(2−)]: CHEBI:144936; formula C20H33O4P, charge -2; SMILES CC(C)=CCC/C(C)=C/CC/C(C)=C/CC/C(C)=C/COP(=O)([O-])[O-]
- GDP [GDP(3−)]: CHEBI:58189; formula C10H12N5O11P2, charge -3; SMILES Nc1nc2c(ncn2[C@@H]2O[C@H](COP(=O)([O-])OP(=O)([O-])[O-])[C@@H](O)[C@H]2O)c(=O)[nH]1
- H(+) [hydron]: CHEBI:15378; formula H, charge 1; SMILES [H+]
Reaction SMILES (left to right): CC(C)=CCC/C(C)=C/CC/C(C)=C/CC/C(C)=C/CO.NC1=NC2=C(N=CN2[C@@H]2O[C@H](COP(=O)([O-])OP(=O)([O-])OP(=O)([O-])[O-])[C@@H](O)[C@H]2O)C(=O)N1>>CC(C)=CCC/C(C)=C/CC/C(C)=C/CC/C(C)=C/COP(=O)([O-])[O-].NC1=NC2=C(N=CN2[C@@H]2O[C@H](COP(=O)([O-])OP(=O)([O-])[O-])[C@@H](O)[C@H]2O)C(=O)N1.[H+]
Status: approved, chemically balanced.

Literature: PMID:8830051
